Ectoine biosynthesis in Mycobacteroides abscessus (strain ATCC 19977 / DSM 44196 / CCUG 20993 / CIP 104536 / JCM 13569 / NCTC 13031 / TMC 1543 / L948) (Mycobacterium abscessus)

Class: Amine and polyamine biosynthesis

Sub-pathway: L-ectoine from L-aspartate 4-semialdehyde
Step 3 of 3: L-ectoine synthase, gene ectC (MAB_2265c), UniProt B1MAS5, EC 4.2.1.108
  (2S)-4-acetamido-2-aminobutanoate = L-ectoine + H2O [RHEA:17281]
  Evidence for the pathway: by sequence model
